MacNamara2012 - Signal transduction (SBML model, repository sybila/biodivine-boolean-models)

Organism: Mammalia
Annotated as: GO:0010468

MacNamara2012 - Signal transduction
A toy model of signal tranduction to illustrate how different logic formalizms (Boolean, fuzzy logic and differential equations) treat state and time, is described here.
This model was generated from the PKN-ToyPB.sif file available in cellnopt.data 0.7.8 (also on http://www.cellnopt.org (data section) using libSBML .
This model is described in the article:
State-time spectrum of signal transduction logic models.
MacNamara A, Terfve C, Henriques D, Bernabé BP, Saez-Rodriguez J
Physical Biology [2012, 9(4):045003]
Abstract:
Despite the current wealth of high-throughput data, our understanding of signal transduction is still incomplete. Mathematical modeling can be a tool to gain an insight into such processes. Detailed biochemical modeling provides deep understanding, but does not scale well above relatively a few proteins. In contrast, logic modeling can be used where the biochemical knowledge of the system is sparse and, because it is parameter free (or, at most, uses relatively a few parameters), it scales well to large networks that can be derived by manual curation or retrieved from public databases. Here, we present an overview of logic modeling formalisms in the context of training logic models to data, and specifically the different approaches to modeling qualitative to quantitative data (state) and dynamics (time) of signal transduction. We use a toy model of signal transduction to illustrate how different logic formalisms (Boolean, fuzzy logic and differential equations) treat state and time. Different formalisms allow for different features of the data to be captured, at the cost of extra requirements in terms of computational power and data quality and quantity. Through this demonstration, the assumptions behind each formalism are discussed, as well as their advantages and disadvantages and possible future developments.


Species
- erk
- gsk3
- ikk
- nfkb
- ras
- egf
- traf2
- egfr
- ikb
- map3k1
- tnfr
- ap1
- p90rsk
- mek
- mkk4
- ex
- tnfa
- raf1
- creb
- map3k7
- mkk7
- cjun
- sos
- jnk
- p38
- pi3k
- akt
- ph
- nik
- rac

Logical rules
- creb: level 1 if p90rsk >= 1; otherwise 0
   inputs: p90rsk (activates)
- map3k1: level 1 if rac >= 1 or ras >= 1; otherwise 0
   inputs: ras (activates), rac (activates)
- ikk: level 1 if nik >= 1; otherwise 0
   inputs: nik (activates)
- ikb: level 1 if ikk < 1 or ex >= 1; otherwise 0
   inputs: ex (activates), ikk (inhibits)
- p38: level 1 if mkk4 >= 1; otherwise 0
   inputs: mkk4 (activates)
- jnk: level 1 if mkk7 >= 1; otherwise 0
   inputs: mkk7 (activates)
- mkk4: level 1 if map3k7 >= 1 or map3k1 >= 1; otherwise 0
   inputs: map3k1 (activates), map3k7 (activates)
- nik: level 1 if map3k7 >= 1; otherwise 0
   inputs: map3k7 (activates)
- cjun: level 1 if jnk >= 1; otherwise 0
   inputs: jnk (activates)
- pi3k: level 1 if tnfr >= 1 or egfr >= 1; otherwise 0
   inputs: egfr (activates), tnfr (activates)
- traf2: level 1 if tnfr >= 1; otherwise 0
   inputs: tnfr (activates)
- map3k7: level 1 if traf2 >= 1; otherwise 0
   inputs: traf2 (activates)
- sos: level 1 if egfr >= 1 or ph < 1; otherwise 0
   inputs: ph (inhibits), egfr (activates)
- rac: level 1 if pi3k >= 1; otherwise 0
   inputs: pi3k (activates)
- akt: level 1 if pi3k >= 1; otherwise 0
   inputs: pi3k (activates)
- nfkb: level 1 if ikb < 1; otherwise 0
   inputs: ikb (inhibits)
- p90rsk: level 1 if mek >= 1; otherwise 0
   inputs: mek (activates)
- erk: level 1 if mek >= 1; otherwise 0
   inputs: mek (activates)
- ph: level 1 if erk >= 1; otherwise 0
   inputs: erk (activates)
- raf1: level 1 if ras >= 1; otherwise 0
   inputs: ras (activates)
- mkk7: level 1 if map3k1 >= 1; otherwise 0
   inputs: map3k1 (activates)
- mek: level 1 if raf1 >= 1; otherwise 0
   inputs: raf1 (activates)
- tnfr: level 1 if tnfa >= 1; otherwise 0
   inputs: tnfa (activates)
- gsk3: level 1 if akt < 1; otherwise 0
   inputs: akt (inhibits)
- egfr: level 1 if egf >= 1; otherwise 0
   inputs: egf (activates)
- ex: level 1 if nfkb >= 1; otherwise 0
   inputs: nfkb (activates)
- ap1: level 1 if cjun >= 1; otherwise 0
   inputs: cjun (activates)
- ras: level 1 if sos >= 1; otherwise 0
   inputs: sos (activates)